The inflammatory reflex
From the Bottom-Up: Chemotherapy and Gut-Brain Axis Dysregulation. Juliana E. Bajic, et al. Front Behav Neurosci. 2018;12:104. PMC5972222, Figure 1

The inflammatory reflex. (1) The inflamed zone represents tissue damage, infection and ischemia. (2) Increased expression of inflammatory mediators and cytokines, such as Il-1β and TNF-α are released by cells in the inflamed zone. (3) Cytokines activate primary afferent neurons within the vagal sensory ganglia. (4) Afferent visceral signals are relayed to nuclei in the dorsal vagal complex (DVC), such as the nucleus tractus solitarius. (5) Visceral information is further relayed from the DVC to higher order brain regions, such as the hypothalamus, hippocampus and forebrain. (6) Activation of efferent vagal motor activity inhibits cytokine synthesis. (7) Hypothalamus activation stimulates the release of adrenocorticotrophic hormone from the pituitary gland, initiating a humoral anti-inflammatory pathway. (8) Sympathetic outflow can increase localized adrenaline and noradrenaline expression further suppressing inflammation. IL-1β, interleukin-1 beta; TNF-α, tumor necrosis factor—alpha; DVC, dorsal vagal complex; NTS, nucleus tractus solitarius; HYP, hypothalamus; HIP, hippocampus; FB, forebrain; ACTH, adrenocorticotrophic hormone.

Automatic matches of the figure's words to Homo sapiens gene names (unchecked): TNF, IL1B, NTS, IL1A, FGFR3, POMC, PHEX
